L-histidine biosynthesis in Escherichia coli (strain ATCC 8739 / DSM 1576 / NBRC 3972 / NCIMB 8545 / WDCM 00012 / Crooks)

Class: Amino-acid biosynthesis

Sub-pathway: L-histidine from 5-phospho-alpha-D-ribose 1-diphosphate
Step 1 of 9: ATP phosphoribosyltransferase, gene hisG (EcolC_1623), UniProt B1IZ55, EC 2.4.2.17
  1-(5-phospho-beta-D-ribosyl)-ATP + diphosphate = 5-phospho-alpha-D-ribose 1-diphosphate + ATP [RHEA:18473]
  Cofactors: Mg(2+)
  Regulation: Feedback inhibited by histidine.
  Location: Cytoplasm
  Function: Catalyzes the condensation of ATP and 5-phosphoribose 1-diphosphate to form N'-(5'-phosphoribosyl)-ATP (PR-ATP). Has a crucial role in the pathway because the rate of histidine biosynthesis seems to be controlled primarily by regulation of HisG enzymatic activity.
  Evidence for the pathway: by sequence model
Step 4 of 9: 1-(5-phosphoribosyl)-5-[(5-phosphoribosylamino)methylideneamino] imidazole-4-carboxamide isomerase, gene hisA (EcolC_1618), UniProt B1IZ50, EC 5.3.1.16
  1-(5-phospho-beta-D-ribosyl)-5-[(5-phospho-beta-D-ribosylamino)methylideneamino]imidazole-4-carboxamide = 5-[(5-phospho-1-deoxy-D-ribulos-1-ylimino)methylamino]-1-(5-phospho-beta-D-ribosyl)imidazole-4-carboxamide [RHEA:15469]
  Location: Cytoplasm
  Evidence for the pathway: by sequence model
Step 5 of 9: Imidazole glycerol phosphate synthase subunit HisF, gene hisF (EcolC_1617), UniProt B1IZ49, EC 4.3.2.10
  5-[(5-phospho-1-deoxy-D-ribulos-1-ylimino)methylamino]-1-(5-phospho-beta-D-ribosyl)imidazole-4-carboxamide + L-glutamine = D-erythro-1-(imidazol-4-yl)glycerol 3-phosphate + 5-amino-1-(5-phospho-beta-D-ribosyl)imidazole-4-carboxamide + L-glutamate + H(+) [RHEA:24793]
  Location: Cytoplasm
  Function: IGPS catalyzes the conversion of PRFAR and glutamine to IGP, AICAR and glutamate. The HisF subunit catalyzes the cyclization activity that produces IGP and AICAR from PRFAR using the ammonia provided by the HisH subunit.
  Evidence for the pathway: by sequence model
Step 7 of 9: Histidinol-phosphate aminotransferase, gene hisC (EcolC_1621), UniProt B1IZ53, EC 2.6.1.9
  L-histidinol phosphate + 2-oxoglutarate = 3-(imidazol-4-yl)-2-oxopropyl phosphate + L-glutamate [RHEA:23744]
  Cofactors: pyridoxal 5'-phosphate
  Evidence for the pathway: by sequence model
